# coenzyme A:oxidized-glutathione oxidoreductase
KEGG reaction R02409

[Equation]
L-Cystine + Sulfate <=> S-Sulfo-L-cysteine + L-Cysteine

[Compounds]
Sulfate (C00059, H2SO4)
L-Cysteine (C00097, C3H7NO2S)
L-Cystine (C00491, C6H12N2O4S2)
S-Sulfo-L-cysteine (C05824, C3H7NO5S2)

[Substrate-product pairs]
L-Cysteine / L-Cystine (RC00011)
L-Cystine / S-Sulfo-L-cysteine (RC02859)
Sulfate / S-Sulfo-L-cysteine (RC02863)

[Pathways]
Cysteine and methionine metabolism (map00270)
Metabolic pathways (map01100)

[Enzymes]
glutathione---CoA-glutathione transhydrogenase (EC 1.8.4.3)

[Comment]
incomplete reaction
